MNXR153815: Efflux of 15-O-desmethyl tacrolimus into intestinal lumen by ABC transporter

Reaction: H(+) [side 1] + ADP [side 1] + 15-DMT or M-III, 15-O-desmethyl tacrolimus [side 2] + phosphate [side 1] = ATP [side 1] + 15-DMT or M-III, 15-O-desmethyl tacrolimus [side 1] + H2O [side 1]
Mass and charge balanced. Transport between compartments.
Compounds:
- H(+) (MNXM1; mnx:PROTON), H, charge 1, SMILES [H+]
- ADP (MNXM40333; chebi:456216), C10H12N5O10P2, charge -3, SMILES NC1=NC=NC2=C1N=CN2[C@@H]1O[C@H](COP(=O)([O-])OP(=O)([O-])[O-])[C@@H](O)[C@H]1O
- 15-DMT or M-III, 15-O-desmethyl tacrolimus (MNXM744406; biggM:15dmt), C43H67NO12, charge 0, SMILES C=CCC1/C=C(\C)CC(C)CC(O)C2OC(O)(C(=O)C(=O)N3CCCCC3C(=O)OC(/C(C)=C/C3CCC(O)C(OC)C3)C(C)C(O)CC1=O)C(C)CC2OC
- phosphate (MNXM9; chebi:43474), HO4P, charge -2, SMILES [H]OP(=O)([O-])[O-]
- ATP (MNXM3; chebi:30616), C10H12N5O13P3, charge -4, SMILES NC1=NC=NC2=C1N=CN2[C@@H]1O[C@H](COP(=O)([O-])OP(=O)([O-])OP(=O)([O-])[O-])[C@@H](O)[C@H]1O
- H2O (WATER; mnx:WATER), H2O, charge 0, SMILES [H]O[H]

The same reaction in each source database:
- BiGG 15DMTtu (Efflux of 15-O-desmethyl tacrolimus into intestinal lumen by ABC transporter): ADP C10H12N5O10P2 [cytosol] + H+ [cytosol] + Phosphate [cytosol] + 15-DMT or M-III, 15-O-desmethyl tacrolimus [extracellular] = ATP C10H12N5O13P3 [cytosol] + H2O H2O [cytosol] + 15-DMT or M-III, 15-O-desmethyl tacrolimus [cytosol]
